Class: enzyme

Ligands:
- BAY-439 (inhibitor, binding; pKd 6.7; human)
- BAY-439 (inhibitor, inhibition; pIC50 8.1; human)
- compound 12e [PMID: 18605714] (inhibitor, inhibition; pIC50 7.5; human; PMID 18605714)

Target: PLA2-G5
Family: Phospholipase A2
Genes: human PLA2G5; mouse Pla2g5; rat Pla2g5